Betaine biosynthesis via choline pathway in Staphylococcus aureus (strain COL)

Class: Amine and polyamine biosynthesis

Sub-pathway: betaine aldehyde from choline (cytochrome c reductase route)
Step 1 of 1: Oxygen-dependent choline dehydrogenase, gene betA (SACOL2627), UniProt Q5HCU1, EC 1.1.99.1, 1.2.1.8
  choline + A = betaine aldehyde + AH2 [RHEA:17433]
  betaine aldehyde + NAD(+) + H2O = glycine betaine + NADH + 2 H(+) [RHEA:15305]
  Cofactors: FAD
  Evidence for the pathway: by sequence model
